PTPA (protein phosphatase 2 phosphatase activator)
Homo sapiens, UbiBrowser, known E3 ligase substrates

E3 family: Other

Substrates (1):
- BMI1 (BMI1 proto-oncogene, polycomb ring finger): PP2A mediates the ubiquitination/degradation of BMI1, which is revealed by changes in the physical interaction of PP2A and BMI1; PMID 33463265
